MNXR130526: gentamicin 3-N-acetyltransferase

Reaction: acetyl-CoA + gentamycin C1 = N3'-Acetylgentamicin C1 + CoA
Not balanced or not checked.
Compounds:
- acetyl-CoA (MNXM1104266; chebi:57288), C23H34N7O17P3S, charge -4, SMILES CC(=O)SCCNC(=O)CCNC(=O)[C@H](O)C(C)(C)COP(=O)([O-])OP(=O)([O-])OC[C@H]1O[C@@H](N2C=NC3=C2N=CN=C3N)[C@H](O)[C@@H]1OP(=O)([O-])[O-]
- gentamycin C1 (MNXM738022; chebi:27412), C21H43N5O7, charge 0, SMILES CNC(C)[C@@H]1CC[C@@H](N)[C@@H](O[C@H]2[C@H](O)[C@@H](O[C@H]3OC[C@](C)(O)[C@H](NC)[C@H]3O)[C@H](N)C[C@@H]2N)O1
- N3'-Acetylgentamicin C1 (MNXM168624; sabiorkM:26596)
- CoA (MNXM727276; chebi:57287), C21H32N7O16P3S, charge -4, SMILES CC(C)(COP(=O)([O-])OP(=O)([O-])OC[C@H]1O[C@@H](N2C=NC3=C2N=CN=C3N)[C@H](O)[C@@H]1OP(=O)([O-])[O-])[C@@H](O)C(=O)NCCC(=O)NCCS
EC numbers: 2.3.1.60 (gentamicin 3-N-acetyltransferase)

The same reaction in each source database:
- SABIO-RK 11470: Acetyl-CoA + Gentamicin C1 = Coenzyme A + N3'-Acetylgentamicin C1
